thermozymocidin
Mus musculus, Comparative Toxicogenomics Database, MeSH C001996

Thermozymocidin results in increased expression of mRNA:
- Angptl4 (PMID 31053639)

Thermozymocidin results in decreased activity of protein:
- Prkcz (PMID 31053639)

Interactions in context:
- thermozymocidin inhibits the reaction [Dexamethasone results in increased expression of ACACA mRNA] (PMID 31053639)
- [thermozymocidin results in increased susceptibility to Dexamethasone] which results in decreased expression of FASN mRNA (PMID 31053639)

Effects on cell and tissue processes:
- thermozymocidin results in decreased ceramide biosynthetic process, in Liver (PMID 31053639)
- [Heroin affects fatty acid metabolic process] which results in decreased abundance of thermozymocidin, in Liver (PMID 36502556)
- thermozymocidin inhibits the reaction [Dexamethasone results in decreased triglyceride homeostasis], in Liver (PMID 31053639)
- thermozymocidin inhibits the reaction [Dexamethasone results in decreased triglyceride homeostasis], in Plasma (PMID 31053639)
- thermozymocidin inhibits the reaction [[Dexamethasone results in decreased triglyceride homeostasis] which results in increased abundance of Triglycerides], in Liver (PMID 31053639)
- thermozymocidin inhibits the reaction [[Dexamethasone results in decreased triglyceride homeostasis] which results in increased abundance of Triglycerides], in Plasma (PMID 31053639)
